Transcription factor: MEOX2 (mesenchyme homeobox 2)
Species: Homo sapiens
Database: HTRIdb
Content: experimentally verified transcription factor binding to human genes, grouped by technique and paper

Chromatin Immunoprecipitation, PMID 17074759 (1):
- CDKN1A (cyclin dependent kinase inhibitor 1A)

Chromatin Immunoprecipitation, PMID 19340300 (1):
- CDKN2A (cyclin dependent kinase inhibitor 2A)
